Pathway: acetyl-CoA biosynthesis
Organism: Methanosarcina acetivorans (strain ATCC 35395 / DSM 2834 / JCM 12185 / C2A)

Class: Metabolic intermediate biosynthesis

Sub-pathway: acetyl-CoA from acetate
Step 1 of 2: Acetate kinase, gene ackA (MA_3606), UniProt Q8TK19, EC 2.7.2.1
  acetate + ATP = acetyl phosphate + ADP [RHEA:11352]
  Cofactors: Mg(2+), Mn(2+)
  Location: Cytoplasm
  Function: Catalyzes the formation of acetyl phosphate from acetate and ATP. Can also catalyze the reverse reaction.
  Evidence for the pathway: by sequence model
